Pathway figure: Trilobatin, a Component from Lithocarpus polystachyrus Rehd., Increases Longevity in C. elegans Through Activating SKN1/SIRT3/DAF16 Signaling Pathway
Paper: Trilobatin, a Component from Lithocarpus polystachyrus Rehd., Increases Longevity in C. elegans Through Activating SKN1/SIRT3/DAF16 Signaling Pathway. Na Li, et al. Front Pharmacol. 2021;12:655045. PMC8082181, F10
Candidate Homo sapiens genes, from OCR of the figure and alias matching: CAT, SOD2, SIRT3, SOD3

Caption: The schematic presentation illuminating proposed mechanisms that TLB prolonged lifespan in C. elegans. Excessive ROS production is caused by paraquat and 35°C leading to aging in C. elegans. TLB attenuates overproduction of ROS and improves the anti-oxidative ability through mediating the SKN1/SIRT3/DAF16 axis.
